Increase, Cytotoxicity (epithelial cells) leads to Increase, Reactive oxygen species
Key event relationship 2659, AOP-Wiki
Upstream event: Increase, Cytotoxicity (epithelial cells)
Downstream event: Increase, Reactive oxygen species

Part of:
- Interaction with lung resident cell membrane components leads to lung cancer (AOP 451)